One subsystem of Published model iRS1597, a genome-scale metabolic model of Arabidopsis thaliana: 3 reactions and 1 gene.
The model file names no subsystems; reactions are grouped by the subsystem or pathway that their identifiers have in BiGG, VMH, KEGG or MetaCyc, so a group may be only a fragment of its pathway.

1. trans,trans-farnesyl-diphosphate diphosphate-lyase [cyclizing,
   trans,trans-Farnesyl diphosphate ⇌ Diphosphate + (+)-Valencene  (cytoplasm)
   Genes: TPS-CIN

2. (2E,6E)-farnesyl-diphosphate diphosphate-lyase
   trans,trans-Farnesyl diphosphate ⇌ Diphosphate + beta-Farnesene  (cytoplasm)
   Genes: TPS-CIN

3. (2E,6E)-farnesyl-diphosphate diphosphate-lyase
   trans,trans-Farnesyl diphosphate ⇌ Diphosphate + alpha-Farnesene  (cytoplasm)
   Genes: TPS-CIN

Subsystem: Sesquiterpenoid and triterpenoid biosynthesis